Caption: Schematic representation of RA’s signaling via the RAR-RXR pathway. ADH: aldehyde dehydrogenase, CYP26: cytochrome P450 26A1, CRPB: cellular retinol binding protein, CRABP2: cellular retinoic acid binding protein 2, RARE: retinoic acid response element, STRA6: stimulated by retinoic acid 6.
Paper: Efficiency of All-Trans Retinoic Acid on Gastric Cancer: A Narrative Literature Review. Damien Bouriez, et al. Int J Mol Sci. 2018 Nov;19(11):3388. PMC6275086, F3
Pathway figure: RA’s signaling via the RAR-RXR pathway
